Faim: innate immunity interactions
Curated in InnateDB. Organism: Mus musculus.

Irf4 interacts with Faim (physical association; Faim dna). chromatin immunoprecipitation assays, B cell, spleen, PMID 19843941